Caption: Schematic diagram of gibberellin metabolic pathways with heat maps representing changes in the accumulation of particular compounds during the experiment. Values of fold change of phytohormones in comparison with the starting material are log2 transformed. Coloring intensity represents the relative value, red shades represent accumulation, whereas blue shades represent relative content decrease. Metabolic pathway scheme according to: [,,].
Paper: Changes in Endogenous Phytohormones of Gerbera jamesonii Axillary Shoots Multiplied under Different Light Emitting Diodes Light Quality. Monika Cioć, et al. Molecules. 2022 Mar;27(6):1804. PMC8950344, F3
Pathway figure: Changes in Endogenous Phytohormones of Gerbera jamesonii Axillary Shoots Multiplied under Different Light Emitting Diodes Light Quality
